Caption: Role of nNOS in TDS stress. Immediately after an acute stress, NO is released via the action of adrenal glucocorticoids and the sequential release of glutamate in the hippocampus, activation of NMDA receptors, and the influx of Ca2+ leading to the activation of nNOS. 5HT released as a consequence of stress acts on 5HT2 receptors activating constitutive nNOS via the protein kinase C (PKC) pathway. NO then exerts various neuromodulatory effects () as well as promotes the cellular processes of plasticity and memory either via itself, or by the synthesis of its second messenger, cGMP. However, NO prevents this cascade from progressing indefinitely by inhibiting its own synthesis (nNOS), inhibiting NMDA receptor function, promoting GABA release that further attenuates glutamate activity and by inhibiting the expression of iNOS. 5HT also inhibits guanylate cyclase-cGMP, thereby also effectively down-regulating the NO-pathway. Raised glucocorticoids inhibit cytokine release preventing any possible mobilization of iNOS. Shortly after the immediate response to a stressful event, glucorticoids then shut down the cortisol response by feedback inhibition of the HPA axis. Solid lines indicate activation; broken lines indicate inhibition. (Abbreviations are listed at the end of the paper.)
Paper: Nitric oxide as inflammatory mediator in post-traumatic stress disorder (PTSD): evidence from an animal model. Frasia Oosthuizen, et al. Neuropsychiatr Dis Treat. 2005 Jun;1(2):109-123. PMC2413191, F1
Pathway figure: Role of nNOS in TDS stress
